Urea cycle and associated pathways
Homo sapiens pathway, WikiPathways WP4595
Classified as: inborn error of urea cycle pathway; ornithine carbamoyltransferase deficiency; argininosuccinic aciduria; urea cycle pathway; carbamoyl phosphate synthetase I deficiency disease; citrullinemia; disease pathway; urea cycle disorder; hepatocyte; hyperargininemia

The urea cycle converts toxic nitrogenous compounds to excretable urea in five biochemical reactions. It is also the source for endogenous arginine, ornithine and citrulline production. The process mainly takes place in the liver, partly in the mitochondria and partly in the cytoplasm of the hepatocytes. There are several pathways associated with  the urea cycle and with the associated disorders, parts of these pathways are also pictured here.

Because there is no alternative way to convert toxic nitrogenous compounds, defects in the enzymes or transporters can lead to several diseases (diseases highlighted in pink). The diseases are characterised by hyperammonemia, respiratory alkalosis and encephalopathy and the severity of the disease depends on the severity of the defect and the place of the defect in the cycle. Severe forms usually have an onset in infancy, while mild forms can also present in adulthood.
 
This pathway was inspired by Chapter 4 of the book of Blau (ISBN 3642403360 (978-3642403361)). 
For the Urea cycle without additional pathways see: WP4571

Interactions (the order is not curated; it follows the arrows of the diagram):
1. Portal blood -- Alanine
2. Portal blood -- Glutamine
3. Alanine + a-Ketoglutarate is converted to Pyruvate + Glutamate (catalysed by ALT (GPT); Rhea 19454)
4. Pyruvate leads to Lactate (catalysed by LDH (LDHB); Rhea 23446)
5. Lactate -- Suprahepatic Blood
6. Glutamine leads to [Pyrimidine metabolism and diseases]
7. Glutamine is converted to Glutamate + NH₄⁺ (catalysed by GLS2; linked disease: Glutamine synthetase deficiency; Rhea 15890)
8. Glutamate is converted to a-Ketoglutarate + NH₄⁺ (catalysed by GDH (GLUD1); Rhea 15134)
9. Glutamate + Oxalacetate is converted to a-Ketoglutarate + Aspartate (catalysed by AST2 (GOT2); Rhea 21826)
10. Glutamate + Acetyl-CoA is converted to N-acetylglutamate (catalysed by NAGS; linked disease: N-acetylglutamate synthase deficiency; Rhea 24293)
11. Glutamate is converted to L-Glutamatey- semialdehyde (catalysed by P5CS (ALDH4A1); linked disease: Pyrroline- 5-carboxylate synthase deficiency; Rhea 30237; Interaction mostly occurs in intestine, only important for ureagenesis during fasting.)
12. a-Ketoglutarate is converted to Glutamate + Oxalacetate (catalysed by AST2 (GOT2); Rhea 21825)
13. N-acetylglutamate stimulates CPS1 (allosteric activation)
14. L-Glutamatey- semialdehyde is converted to Ornithine (catalysed by OAT; Rhea 13879; Interaction mostly occurs in intestine, only important for ureagenesis during fasting.)
15. L-Glutamatey- semialdehyde is converted to 1-Pyrroline- 5-carboxylate (Rhea 28235; chemical conversion)
16. Ornithine + Carbamoyl-phosphate is converted to Citrulline (Rhea 19514)
17. Citrulline -- Citrulline (catalysed by ORNT1 (SLC25A15))
18. Citrulline + Aspartate is converted to Argininosuccinate (catalysed by ASS1; linked disease: Citrullinemia type I; Rhea 10933)
19. Argininosuccinate is converted to Arginine + Fumarate (catalysed by ASL; linked disease: Arginino- succinic aciduria; Rhea 24021)
20. Arginine is converted to Citrulline + Nitric oxide (catalysed by nNOS (NOS1), iNOS (NOS2), eNOS (NOS3); Rhea 33944)
21. Arginine is converted to Ornithine + Urea (catalysed by ARG1; linked disease: Arginase deficiency; Rhea 20570)
22. Ornithine -- Ornithine (catalysed by ORNT1 (SLC25A15))
23. 1-Pyrroline- 5-carboxylate is converted to Proline (catalysed by P5CR (PYCR1); Rhea 26126; PMID 2722838)
24. Aspartate -- Aspartate (catalysed by Citrin (SLC25A13), SLC25A12; linked disease: Citrullinemia type II, neonatal-onset, Citrullinemia type II, adult-onset)
25. Glutamate -- Glutamate (catalysed by Citrin (SLC25A13), SLC25A12)
26. NH₄⁺ + HCO₃⁻ is converted to Carbamoyl-phosphate (catalysed by CPS1; linked disease: Carbamoyl- phosphate synthetase I deficiency; Rhea 18030)
27. Carbamoyl-phosphate -- Carbamoyl-phosphate
28. Carbamoyl-phosphate leads to [Pyrimidine metabolism and diseases] (dashed line)
29. [Pyrimidine metabolism and diseases] leads to Orotate (dashed line)
30. Orotate is converted to OMP (Rhea 10382)
31. Orotate -- Urine
32. OMP is converted to UMP (Rhea 11597)
33. OMP is converted to Orotidine
34. UMP is converted to Uridine (Rhea 29360)
35. Uridine is converted to Uracil (Rhea 24389)
36. Uracil -- Urine
37. Orotidine -- Urine
38. Fumarate is converted to Malate (catalysed by FUM (FH); Rhea 12462)
39. Malate -- Malate
40. Malate is converted to Oxalacetate (catalysed by MDH (MDH1); Rhea 21433)
41. Malate is converted to Oxalacetate (catalysed by MDH2; Rhea 21433)
42. Oxalacetate + Glutamate is converted to Aspartate + a-Ketoglutarate (catalysed by AST (GOT1); Rhea 21826)
43. ORNT1 (SLC25A15) leads to Ornithine translocase deficiency (dashed line; PMID 16940241)
44. Urea -- Urine

Genes and proteins (24): ARG1, GLS2, ALDH4A1, SLC25A13, ASS1, ASL, GLUD1, LDHB, GPT, NAGS, MDH1, MDH2, OTC, OAT, SLC25A12, GOT2, FH, PYCR1, CPS1, SLC25A15, GOT1, NOS2, NOS1, NOS3

Metabolites: a-Ketoglutarate (CHEBI:16810), Citrulline (CHEBI:57743), 1-Pyrroline- 5-carboxylate (CHEBI:17388), Aspartate (CHEBI:29991), Acetyl-CoA (CHEBI:57288), L-Glutamatey- semialdehyde (CHEBI:58066), Oxalacetate (CHEBI:16452), Argininosuccinate (CHEBI:57472), Ornithine (CHEBI:46911), Urea (CHEBI:16199), Proline (CHEBI:60039), Glutamate (CHEBI:29985), Carbamoyl-phosphate (CHEBI:58228), Fumarate (CHEBI:29806), NH₄⁺ (CHEBI:28938), N-acetylglutamate (CHEBI:44337), Pyruvate (CHEBI:15361), Lactate (CHEBI:16651), Glutamine (CHEBI:58359), Alanine (CHEBI:57972), Malate (CHEBI:15589), HCO₃⁻ (CHEBI:17544), Arginine (CHEBI:32682), Orotate (CHEBI:30839), OMP (CHEBI:57538), Uridine (CHEBI:16704), UMP (CHEBI:57865), Uracil (CHEBI:17568), Orotidine (CHEBI:25722), Nitric oxide (CHEBI:16480)

Linked pathways: Pyrimidine metabolism and diseases; Aspartate metabolism; Urea cycle
Diagram labels: Insufficient supply of NAD; Legend; Disease; Protein with specfic localization information; Metabolite; Protein; Pathway; AGC1/2; Conversion; Stimulation; Catalysis; Connection to disease; In endothelium; In nervous tissue, skeletal muscle type II; In hepatocytes; Unknown etiology; THAN; Interactions mostly occurs in intestine; Mitochondrion; Chemical; Cytosol
Notes on components:
- a-Ketoglutarate: aka 2-oxoglutarate
- Citrulline: Zwitterion needed for conversion to take place
- Citrin (SLC25A13): AKA CTLN2, SLC25A13, AGC2
- Aspartate: (1-) charge needed for conversion to take place
- Acetyl-CoA: (4-) charge needed for conversion to take place
- Argininosuccinate: (1-) charge needed for conversion to take place
- Ornithine: (1) charge needed for conversion to take place
- Glutamate: (1-) charge needed for conversion to take place
- Carbamoyl-phosphate: (2-) charge needed for conversion to take place
- Fumarate: (2-) charge needed for conversion to take place
- N-acetylglutamate: (2-) charge needed for conversion to take place
- Glutamine: Zwitterion needed for conversion to take place
- Arginine: (1) charge needed for conversion to take place
- ORNT1 (SLC25A15): Exchanges ornithine for citruline
- OMP: Orotidylic acid
- OMP: (3-) charge needed for conversion to take place
- UMP: (2-) charge needed for conversion to take place
- Nitric oxide: (1) charge needed for conversion to take place
- iNOS (NOS2): "Nitric oxide synthases (EC 1.14.13.39) (NOSs) are a family of enzymes catalyzing the production of nitric oxide (NO) from L-arginine. NO is an important cellular signaling molecule." [https://en.wikipedia.org/wiki/Nitric_oxide_synthase#iNOS].
- iNOS (NOS2): iNOS (inducible) is the protein active in hepatocytes, immune and cardiovascular system.
- nNOS (NOS1): "Nitric oxide synthases (EC 1.14.13.39) (NOSs) are a family of enzymes catalyzing the production of nitric oxide (NO) from L-arginine. NO is an important cellular signaling molecule." [https://en.wikipedia.org/wiki/Nitric_oxide_synthase#iNOS].
- nNOS (NOS1): nNOS (neuronal) is the protein active in nervous tissue and skeletal muscle type II.
- eNOS (NOS3): "Nitric oxide synthases (EC 1.14.13.39) (NOSs) are a family of enzymes catalyzing the production of nitric oxide (NO) from L-arginine. NO is an important cellular signaling molecule." [https://en.wikipedia.org/wiki/Nitric_oxide_synthase#iNOS].
- eNOS (NOS3): eNOS (endotheiliall) is the protein active in endothelium
- eNOS (NOS3): AKA NOS3, cNOS
Literature for components:
- Citrin (SLC25A13): PMID 27132995
- SLC25A12: PMID 27132995
References:
- Yang X et al. (2017) Neonatal-onset carbamoyl phosphate synthetase I deficiency: A case report. Medicine (Baltimore). PMID 28658158
- Baruteau J et al. (2018) Argininosuccinic aciduria fosters neuronal nitrosative stress reversed by Asl gene transfer Nat Commun. PMID 30158522
- Amoedo ND et al. (2016) AGC1/2, the mitochondrial aspartate-glutamate carriers. Biochim Biophys Acta. PMID 27132995
- Takeyori Saheki et al. (2005) Citrin Deficiency GeneReviews® [Internet]. PMID 20301360
- Camacho JA et al. (2006) Clinical and functional characterization of a human ORNT1 mutation (T32R) in the hyperornithinemia-hyperammonemia-homocitrullinuria (HHH) syndrome Pediatr Res. PMID 16940241
- Derek Wong et al. (2004) Arginase deficiency GeneReview® [Internet]. PMID 20301338
- Hayasaka K et al. (2018) Adult-onset type II citrullinemia: Current insights and therapy. Appl Clin Genet. PMID 30588060
- Blau, Nenad et al. (2014) Physician's Guide to the Diagnosis, Treatment, and Follow-Up of Inherited Metabolic Diseases Springer-Verlag Berlin Heidelberg, ed.4.
- Shane C Quinonez et al. (2004) Citrullinemia Type I GeneReviews® [Internet]. PMID 20301631
- Williams M et al. (2018) N-Acetylglutamate Synthase Deficiency Due to a Recurrent Sequence Variant in the N-acetylglutamate Synthase Enhancer Region Sci Rep. PMID 30337552
- Kido J et al. (2017) Hyperammonemia crisis following parturition in a female patient with ornithine transcarbamylase deficiency World J Hepatol. PMID 28293384
- Merrill MJ et al. (1989) Purified human erythrocyte pyrroline-5-carboxylate reductase. Preferential oxidation of NADPH. J Biol Chem. PMID 2722838